SCD: pathway-derived functional interactions
Reactome functional interaction network. Organism: Homo sapiens.

SCD is acted on by [expression control] NFIC, RARA, SREBF1, SREBF2.